# The TiO2 Nanochannel (TiO2-NC) Family (TC 1.D.145)

Transporter Classification Database family. Class 1: Channels/Pores; subclass 1.D: Non-Ribosomally Synthesized Channels.

The TiO2 Nanochannel (TiO2-NC) Family

The level of hydrogen sulfide in the brain and vasculature is associated with human health and diseases. Hence, simple and robust analytical tools allowing determination of hydrogen sulfide levels are highly desirable. A biomineralization-driven ion gate in TiO2 nanochannel arrays for H2S sensing was designed and developed (Guo et al. 2019). The formed CuS precipitation decreased the transmembrane current in the presence of bovine serum albumin used as biological mineralizer. A label-free assay for sensing intracellular S2- was achieved based on changes in ionic current with a detection limit of 56 MCF-7 cells. The sensing strategy was promising for reusable application through dissolution of CuS in an acidic media (pH = 1) (Guo et al. 2019).

Xu et al. 2023 developed an electrochemical platform based on a tandem recognition-reaction zone design in TiO2 nanochannels for the specific recognition of reducing enantiomers. In this system, MIL-125(Ti) Ti-metal-organic frameworks, in situ grown in TiO2 nanochannels, provided a homochiral recognition environment via postmodification with l-tartaric acid (l-TA); MnO2 nanosheets possessing both glucose oxidase (GOD)- and peroxidase (POD)-mimicking activities served as the target-reactive zone at the end of the nanochannels. The use of penicillamine (Pen) enantiomers as model-reducing targets facilitated the passage of d-Pen through the homochiral recognition zone, owing to its lower affinity with l-TA. The passed Pen molecules reached the responsive zone and induced a target concentration-dependent MnO2 disassembly. Such target recognition event impaired the cascade GOD- and POD-like activities of MnO2. Combining the enantioselectivity of the recognition nanochannels with the cascade enzyme-like activity of MnO2 toward glucose and 2,2'-azino-bis(3-ethylbenzothiazoline-6-sulfonate), the quantitative identification of l- and d-Pen was achieved through the changes in transmembrane ionic current induced by the generated charged products. This recognition-reaction zone design paves an effective way for developing a promising electrochemical platform for the identification of reducing enantiomers with improved selectivity and sensitivity (Xu et al. 2023).